Protein complexes predicted from mass spectrometry experiments, hu.MAP 3.0, confidence level 1 of 6 (1 is the highest)
Organism: Homo sapiens
Each line gives the genes, then the name.

ABRA, FBXO34 -> Complex 03040.1
KDM1B, NSD3 -> Complex 03041.1
C1QTNF9B, C1QTNF9 -> Complex 03042.1
SLC16A2, TEX29 -> Complex 03043.1
FOXP2, FOXP4, FOXP3, FOXP1 -> Complex 03044.1
AFP, DCUN1D4 -> Complex 03045.1
HPN, ADH1A -> Complex 03046.1
A6NNU9, SSX5 -> Complex 03047.1
RALGPS1, RALGPS2 -> Complex 03048.1
SLITRK5, ANTXR1 -> Complex 03049.1
KDM4D, TRPC4AP, UNKL -> Complex 03050.1
COXFA4, LAMA1, SLC25A18, SLC25A22 -> Complex 03051.1
Q96L11, KLHL11, GASK1A -> Complex 03052.1
CD96, TMEM260 -> Complex 03053.1
PLS1, STING1 -> Complex 03054.1
FGR, RPE65 -> Complex 03055.1
RNF31, RBCK1, SHARPIN -> Complex 03056.1
MFAP3L, OPRL1, AIG1 -> Complex 03057.1
ZNF302, SH3GLB2 -> Complex 03058.1
TOP2A, NOP2, TBL3 -> Complex 03059.1
ZNF816, ZNF813 -> Complex 03060.1
CHRNA3, ASIC2, TCTN1, TMEM17, B9D2, TMEM231, MKS1, CC2D2A, B9D1 -> Complex 03061.1
SEC14L2, SEC14L3 -> Complex 03062.1
SLC12A8, PI4KA, P2RY8, HYCC1 -> Complex 03063.1
PRDM16, DLGAP4 -> Complex 03064.1
UPF3B, UPF2 -> Complex 03065.1
O75022, LRRC34 -> Complex 03066.1
PRR5-ARHGAP8, ARHGAP8, SH3GL1, SH3GL2, SH3GL3 -> Complex 03067.1
ZNF81, KLHL40, CEP85L, ZNF746 -> Complex 03068.1
UBL3, KIT, ZNF268, MOSPD1, EDAR -> Complex 03069.1
SMAD1, SMAD5, SMURF2, SMURF1 -> Complex 03070.1
GCG, GID4, ZMYND19, RMND5B, SFRP2, WNT10A -> Complex 03071.1
ESPN, BAIAP2L1 -> Complex 03072.1
XRCC6, XRCC5, WRN -> Complex 03073.1
TRIM71, THAP2 -> Complex 03074.1
DKK1, ARHGAP24 -> Complex 03075.1
SPINK4, LAMA3 -> Complex 03076.1
C8B, DPY19L3, RSPO3 -> Complex 03077.1
SPN, PEX19, GBF1, QPCTL, C3orf18 -> Complex 03078.1
SLC16A8, NTHL1 -> Complex 03079.1
